gphna (ZFIN:ZDB-GENE-110127-3)
GO-CAM causal activity model. Organism: Danio rerio.

Annotated activities:
- gphna acts causally upstream of or within glycine receptor clustering [genetic interaction: PMID 20843816]